ZNF8 (Homo sapiens): relations recorded in Comparative Toxicogenomics Database

ZNF8 is affected by 2-palmitoylglycerol [PMID 37199045]; N(alpha)-methyl-L-tryptophan [PMID 31054353]; all-trans-retinoic acid [PMID 33167477]; aristolochic acid A [PMID 33212167]; caffeine [PMID 35688186]; copper(II) oxide [PMID 22077320]; copper(II) sulfate [PMID 19549813]; doxorubicin [PMID 29803840]; leflunomide [PMID 28988120]; resorcinol [PMID 22623647].